Wnt signalling pathway downregulated in osteosarcoma
Profiling of high-grade central osteosarcoma and its putative progenitor cells identifies tumourigenic pathways. A-M Cleton-Jansen, et al. Br J Cancer. 2009 Dec 1;101(11):1909-1918. PMC2788255, F6

Wnt signalling pathway downregulated in osteosarcoma. The Wnt signalling pathway when comparing osteosarcoma with mesenchymal stem cells (MSCs), legend is the same as . The color reproduction of this figure is available on the html full test version of the manuscript

Text mining of the figure suggests these Homo sapiens genes: PRKCI, FZD1, FZD2, FZD3, FZD4, PRKCZ, FZD7, DVL1, DVL3, FRAT1, APC, CTNNB1, FBXW2, CTBP1, NLK, LEF1, NANOG, MYC, JUN, PLAU
